Curated chemical-gene interactions, Comparative Toxicogenomics Database
Organism: Mus musculus

The compound results in increased cleavage of protein:
- Casp3 (PMID 25412316)

The compound affects the localization of protein:
- Vcl (PMID 25412316)

Effects on cell and tissue processes:
- the compound results in increased cell death, in Neurons, Cell Line, Tumor (PMID 25412316)
- the compound results in increased centrosome separation, in Neurons, Cell Line, Tumor (PMID 25412316)
- [the compound results in increased centrosome separation] which results in increased Golgi disassembly, in Neurons, Cell Line, Tumor (PMID 25412316)
- [the compound results in increased centrosome separation] which results in increased mitotic cell cycle process, in Neurons, Cell Line, Tumor (PMID 25412316)
- the compound results in decreased neuron projection extension, in Neurons, Cell Line, Tumor (PMID 25412316)
- [the compound results in decreased neuron projection extension] which affects the localization of VCL protein, in Neurons, Cell Line, Tumor (PMID 25412316)

Compound: 9-bromo-5-(4,5-dimethoxy-1,3-dihydroisobenzofuran-1-yl)-4-methoxy-6-methyl-5,6,7,8-tetrahydro-(1,3)-dioxolo(4,5-g)isoquinoline (MeSH C550328)
